MNXR193934: reaction in the MetaNetX namespace

Reaction: a malonyl-[RedL polyketide synthase] + a dodecanoyl-[RedQ acyl-carrier protein] + H(+) = a 3-oxotetradecanoyl-[RedL polyketide synthase] + a holo-[RedQ acyl-carrier protein] + CO2
Mass and charge balanced.

The same reaction in each source database:
- MetaCyc RXN1A0-6094: a dodecanoyl-[RedQ acyl-carrier protein] + a malonyl-[RedL polyketide synthase] + H+ => a 3-oxotetradecanoyl-[RedL polyketide synthase] + CO2 + a holo-[RedQ acyl-carrier protein]
